AhR activation leading to liver fibrosis
Adverse outcome pathway 494, AOP-Wiki. Short name: AhR and chronic liver diseases

Abstract:
“Liver fibrosis, characterized by excessive accumulation of extracellular matrix proteins, represents a significant health burden worldwide. It is a hallmark of chronic hepatotoxicity, which is characterized by excessive deposition of extracellular matrix (ECM) proteins, primarily collagen, leading to disrupted liver architecture and function. It is a precursor to cirrhosis and affects millions globally, with over 1.5 million deaths annually attributed to advanced liver diseases such as cirrhosis or liver cancer. At the cellular level, hepatic fibrosis involves the activation of hepatic stellate cells (HSCs) into myofibroblasts, driven by pro-fibrotic cytokines like TGF-β1. Molecularly, it is defined by increased expression of fibrotic markers such as α-SMA and COL1A1, and dysregulation of pathways like Wnt/β-catenin and NF-κB. These processes often result from chronic exposure to hepatotoxic agents, including alcohol, drugs, or viral infections, underscoring the critical link between hepatotoxicity and fibrosis. The chemical exposome is therefore suspected to influence the occurence of liver fibrosis. The Ah receptor (AhR), a ligand-activated transcription factor primarily known for its involvement in xenobiotic metabolism, has emerged as a key player in various physiological processes, including liver homeostasis and inflammation. The AhR is now considered as an exposome receptor. Recent studies have implicated the AhR signaling pathway in the development and progression of liver fibrosis. Importantly, predictive assays are missing and a single predictive in vitro assay appears difficult to be setup with current technical knowledge. AOPs can be used to define a framework linking cellular and molecular events up to an AO, starting with AhR activation (MIE). We therefore propose anAOP providing a comprehensive overview of the molecular mechanisms underlying the association between AhR activation and liver fibrogenesis. AhR activation by endogenous ligands, such as tryptophan metabolites and environmental toxins, triggers a cascade of events leading to hepatic stellate cell activation, inflammation, and fibrogenesis. The 5 key events presented here can serve as a knowledge repository for identifying and developing new in vitro methodological approaches, integrated into the AOP in the form of IATA (Integrated Approaches to Testing and Assessment). These 5 KEs link hepatic steatosis induced by AhR activation to cell death, which leads to the recruitment and activation of stellate cells that are responsible for the production of extracellular matrix components, and hence to hepatic fibrosis. If tests are lacking, the AOP can help guide their development to assess the hazard associated with new substances or substances under development. Understanding the intricate interplay between AhR and liver fibrosis offers novel insights into the pathogenesis of chronic liver diseases and highlights AhR as a potential therapeutic target for the management of liver fibrosis. “
Pierre S, Chevallier A, Aryl hydrocarbon receptor-dependent induction of liver fibrosis by dioxin. Toxicol Sci. 2014 Jan;137(1):114-24. doi: 10.1093/toxsci/kft236. Epub 2013 Oct 23. PMID: 24154488.
Larigot L, Benoit L, et al. Aryl Hydrocarbon Receptor and Its Diverse Ligands and Functions: An Exposome Receptor. Annu Rev Pharmacol Toxicol. 2022 Jan 6;62:383-404. doi: 10.1146/annurev-pharmtox-052220-115707. Epub 2021 Sep 9. PMID: 34499523.

Events in order:
1. Molecular initiating event: Activation, AhR [molecular level]
2. Key event: Increase, Liver steatosis [organ level]
3. Key event: Increase, Cell injury/death [cellular level]
4. Key event: Increase, Hepatic stellate cell activation [cellular level]
5. Key event: Increase, Collagen accumulation [tissue level]
6. Adverse outcome: Increase, Liver fibrosis [organ level]

Causal links:
- Activation, AhR -> Increase, Liver steatosis (adjacent, evidence high, quantitative understanding moderate)
- Increase, Liver steatosis -> Increase, Cell injury/death (adjacent, evidence moderate, quantitative understanding moderate)
- Increase, Cell injury/death -> Increase, Hepatic stellate cell activation (adjacent, evidence moderate, quantitative understanding moderate)
- Increase, Hepatic stellate cell activation -> Increase, Collagen accumulation (adjacent, evidence high, quantitative understanding high)
- Increase, Collagen accumulation -> Increase, Liver fibrosis (adjacent, evidence high, quantitative understanding high)

Prototypical stressors: 2,3,7,8-tetrachlorodibenzo-p-dioxin (TCDD)

Taxa (evidence): Homo sapiens (moderate), Mus musculus (high)
Life stages: Adults (moderate)
Sex: Mixed (moderate)

Background:
Understanding the biological link between Ah receptor (AhR) activation and liver fibrosis holds significant relevance due to its implications in the pathogenesis of various liver diseases. Liver fibrosis represents a common pathological process underlying the progression of chronic liver disorders, including hepatitis, alcoholic liver disease, and non-alcoholic fatty liver disease (NAFLD). Notably, NAFLD, characterized by hepatic steatosis, inflammation, and fibrosis, has become a global health concern, closely associated with obesity, metabolic syndrome, and insulin resistance. Given that AhR activation has been implicated in the regulation of lipid metabolism and inflammation, elucidating its role in liver fibrosis provides valuable insights into the molecular mechanisms driving NAFLD progression. Moreover, the interconnected nature of liver diseases underscores the importance of investigating AhR-mediated pathways as potential therapeutic targets for the management of liver fibrosis and its comorbidities, including hepatic steatosis. Therefore, establishing a biological link between AhR activation and liver fibrosis not only enhances our understanding of disease pathogenesis but also offers promising avenues for the development of targeted therapies for liver-related disorders.

Development strategy:
We have been working for many years on chronic liver diseases and AhR. We had written a review on the subject and, following on from experimental work showing the links between AhR and fibrosis (two publications), we decided as part of the EU PARC project to take advantage of this expertise to propose this AOP.

Evidence for chemical initiation (Activation, AhR):
The AHR can be activated by several structurally diverse chemicals, but binds preferentially to planar halogenated aromatic hydrocarbons and polycyclic aromatic hydrocarbons. Dioxin-like compounds (DLCs), which include polychlorinated dibenzo-p-dioxins (PCDDs), polychlorinated dibenzofurans (PCDFs) and certain polychlorinated biphenyls (PCBs), are among the most potent AHR ligands[38]. Only a subset of PCDD, PCDF and PCB congeners has been shown to bind to the AHR and cause toxic effects to those elicited by TCDD. Until recently, TCDD was considered to be the most potent DLC in birds[39]; however, recent reports indicate that 2,3,4,7,8-pentachlorodibenzofuran (PeCDF) is more potent than TCDD in some species of birds.[40][13][41][21][42][43] When screened for their ability to induce aryl hydrocarbon hydroxylase (AHH) activity, dioxins with chlorine atoms at a minimum of three out of the four lateral ring positions, and with at least one non-chlorinated ring position are the most active[44]. Of the dioxin-like PCBs, non-ortho congeners are the most toxicologically active, while mono-ortho PCBs are generally less potent[45][9]. Chlorine substitution at ortho positions increases the energetic costs of assuming the coplanar conformation required for binding to the AHR [45]. Thus, a smaller proportion of mono-ortho PCB molecules are able to bind to the AHR and elicit toxic effects, resulting in reduced potency of these congeners. Other PCB congeners, such as di-ortho substituted PCBs, are very weak AHR agonists and do not likely contribute to dioxin-like effects [9].
- Contrary to studies of birds and mammals, even the most potent mono-ortho PCBs bind to AhRs of fishes with very low affinity, if at all (Abnet et al 1999; Doering et al 2014; 2015; Eisner et al 2016; Van den Berg et al 1998).
The role of the AHR in mediating the toxic effects of planar hydrophobic contaminants has been well studied, however the endogenous role of the AHR is less clear [1]. Some endogenous and natural substances, including prostaglandin PGG2 and the tryptophan derivatives indole-3-carbinol, 6-formylindolo[3,2-b]carbazole (FICZ) and kynurenic acid can bind to and activate the AHR. [6][46][47][48][49] The AHR is thought to have important endogenous roles in reproduction, liver and heart development, cardiovascular function, immune function and cell cycle regulation [50][38][51][52][53][54][46][55][56][57] and activation of the AHR by DLCs may therefore adversely affect these processes.

Regulatory relevance (Increase, Liver fibrosis):
From the OECD - GUIDANCE DOCUMENT ON DEVELOPING AND ASSESSING ADVERSE OUTCOME PATHWAYS - Series on Testing and Assessment 18: "...an adverse effect that is of regulatory interest (e.g. repeated dose liver fibrosis)"

Overall assessment:
The biological plausibility of KERs is defined by the OECD as the « understanding of the fundamental biological processes involved and whether they are consistent with the causal relationship being proposed in the AOP ». The biological plausibility is strong due to the presence of overwhelming evidence present in different studies. A minor setback would be the difficulty to dismiss alternative mechanisms caused by the ligands used for AhR activation.
The essentiality of KEs refers to « experimental data for whether or not downstream KEs or the AO are prevented or modified if an upstream event is blocked ». The essentiality of KEs is strong: most works converge to imply the AhR in fibrotic processes. One setback would be that AhR knockout mice also develop a specific liver fibrosis. We propose that exogenous ligands alter the activity of endogenous ligands and therefore contribute just like the knockout to the occurence of liver fibrosis. The AhR activation needs to be considered then as the binding of exogenous ligands (xenobiotics) counteracting on the physiological processes which regulate the physiological functions.
Finally, the empirical support of KERs, is often « based on toxicological data derived by one or more reference chemicals where dose–response and temporal concordance for the KE pair can be assessed ». The overall assessment of the empirical support of our KERs is also strong. There is evidence in human cell lines and mice showing a dose–response and temporal concordance for severity of our KEs and the adverse outcomes (for example, a dose-dependant effect of TCDD on the development of liver fibrosis in mice).

Domain of applicability:
The AOP described is valid for both sexes. Epidemiological studies carried out on chronic hepatitis patients living around the Da Nang air base in Vietnam have shown that increased levels of TCDD in the blood were associated, among other things, with elevated stages of liver fibrosis (classified using the METAVIR fibrosis staging system); this is also true for PCDF. Dioxins and furans are specific ligands of the AhR (whose activation represents MIE and hepatic fibrosis AO) (doi: 10.3390/toxics10060315). These results suggest that exposure to TCDD can influence an evolution of the hepatic environment towards fibrosis, which also increases the risk of liver cancer. They suggest that all subjects living in dioxin-contaminated areas in Vietnam should undergo regular check-ups, in particular liver function tests and imaging examinations. These results are consistent with experimental studies, which are consistent with the conservation of the AhR pathway in vertebrates. Thus, animal models (mainly rodents) have been used to study this fibrogenesis, demonstrating that the co-occurrence of external factors (high-fat diet, for example) contributes to this fibrosis at low doses of AhR ligands.
Pham PQ, Nguyen VB, Pham TT, Duong NX, Nguyen HT, Ha QV, Nguyen TD, Hoang TM, Dinh DT, Tran QTN, Bui LK, Vu TT, Phan MV, Luong TM, Nguyen K, Vu DA, Pham TN. Histopathological Alterations in the Livers of Chronic Hepatitis Patients Exposed to Agent Orange/Dioxin in Vietnam. Toxics. 2022 Jun 10;10(6):315. doi: 10.3390/toxics10060315. PMID: 35736923; PMCID: PMC9229980.

Essentiality of the key events:
KEY EVENT | LEVEL OF ESSENTIALITY | EVIDENCE
KE 459: Increased, Liver Steatosis | STRONG | Liver steatosis or fatty liver, is essential in promoting liver fibrosis because it sets off a cascade of pathological mechanisms that drive liver damage and the fibrotic response (and all other key events) and subsequently It is considered as a risk factor for fibrosis, according to the two-strikes hypothesis (Day and James, 1998): this hypothesis is a conceptual framework describing how liver damage progresses, often culminating in fibrosis, cirrhosis, or even liver failure. This hypothesis highlights the sequential and synergistic nature of liver injury and involves two key stages: the first strike involves an initial liver insult, such as accumulation of fat in liver cells (KE 459); this stage is often asymptomatic and involves increased liver vulnerability due to mild oxidative stress, fat accumulation, or mild inflammation. The second strike involves additional insults that exacerbate the damage, leading to inflammation and fibrogenesis (see other KEs below). Liver steatosis is characterized by the accumulation of lipids in hepatocytes. This can result from metabolic disturbances, such as excess free fatty acids, insulin resistance, or oxidative stress (Pafili K et al, 2021). Subsequently, steatosis sensitizes the liver to further injury by increasing oxidative stress, ultimately leading to activation of Hepatic Stellate Cells (HSCs), apoptosis or necrosis of hepatocytes. While liver steatosis is reversible in early stages, chronic steatosis exacerbates damage as it perpetuates a feedback loop of inflammation and fibrosis. This sequence makes steatosis an essential precursor and contributor to liver fibrosis. Day CP, James OF. Steatohepatitis: a tale of two “hits”? Gastroenterology. 1998 Apr;114(4):842-5. Doi: 10.1016/s0016-5085(98)70599-2. PMID: 9547102. Pafili K, Roden M. Nonalcoholic fatty liver disease (NAFLD) from pathogenesis to treatment concepts in humans. Mol Metab. 2021 Aug;50:101122. doi: 10.1016/j.molmet.2020.101122. Epub 2020 Nov 19. PMID: 33220492; PMCID: PMC8324683.
KE 55: Increase, Cell injury/death | STRONG | Cell injury and death are crucial initiating events in this AOP leading to liver fibrosis. Indeed, damaged hepatocytes release damage-associated molecular patterns (DAMPs), cytokines, and reactive oxygen species (ROS), which stimulate inflammation and HSC activation, a key event in liver fibrosis (see below). Hepatocyte cell death in the liver also leads to Kupffer cell activation (liver-resident macrophages), which secrete pro-inflammatory cytokines like TNF-α and IL-1β. The essentiality of this KE regarding liver fibrosis is demonstrated by inhibition of hepatocyte apoptosis or necrosis which reduces fibrosis in animal models (Guo R et al, 2022; Jiang M et al, 2023). Moreover, chronic liver diseases associated with fibrosis, such as non-alcoholic steatohepatitis (NASH), viral hepatitis, or alcoholic liver disease, show marked hepatocyte injury/death (Gaul S et al, 2021). Such observations make increased cell injury/death, an essential precursor and contributor to liver fibrosis. Guo R, Jia X, Ding Z, Wang G, Jiang M, Li B, Chen S, Xia B, Zhang Q, Liu J, Zheng R, Gao Z, Xie X. Loss of MLKL ameliorates liver fibrosis by inhibiting hepatocyte necroptosis and hepatic stellate cell activation. Theranostics. 2022 Jul 4;12(11):5220-5236. doi: 10.7150/thno.71400. PMID: 35836819; PMCID: PMC9274737. Jiang M, Huang C, Wu Q, Su Y, Wang X, Xuan Z, Wang Y, Xu F, Ge C. Sini San ameliorates CCl4-induced liver fibrosis in mice by inhibiting AKT-mediated hepatocyte apoptosis. J Ethnopharmacol. 2023 Mar 1;303:115965. doi: 10.1016/j.jep.2022.115965. Epub 2022 Nov 29. PMID: 36460296. Gaul S, Leszczynska A, Alegre F, Kaufmann B, Johnson CD, Adams LA, Wree A, Damm G, Seehofer D, Calvente CJ, Povero D, Kisseleva T, Eguchi A, McGeough MD, Hoffman HM, Pelegrin P, Laufs U, Feldstein AE. Hepatocyte pyroptosis and release of inflammasome particles induce stellate cell activation and liver fibrosis. J Hepatol. 2021 Jan;74(1):156-167. doi: 10.1016/j.jhep.2020.07.041. Epub 2020 Aug 4. PMID: 32763266; PMCID: PMC7749849.
KE 265: Activation, Stellate cells | STRONG | Activation of hepatic stellate cells (HSCs) in liver fibrosis is considered as a critical and central event in the pathogenesis of fibrosis. Indeed, activation of HSCs leads to HSCs transition from a quiescent, vitamin A-storing phenotype to a myofibroblast-like phenotype that actively produces extracellular matrix (ECM) components such as collagen type I (Kamm DR et al, 2022), but also to the secretion of pro-fibrotic mediators (e.g., transforming growth factor-beta, TGF-β) and cytokines, amplifying the fibrotic response and creating a feed-forward loop of chronic liver damage (Dewidar B et al, 2019). A link of causality can be drawn as inhibition of HSC activation (e.g., through targeting TGF-β signaling, oxidative stress, or specific HSC markers like Hexokinase 2) significantly reduces fibrosis in animal models (Rho H et al, 2023). As a conclusion, the activation of HSC is essential for liver fibrosis, with strong experimental and mechanistic evidence supporting its central role. It serves as a critical target in developing anti-fibrotic therapies. Kamm DR, McCommis KS. Hepatic stellate cells in physiology and pathology. J Physiol. 2022 Apr;600(8):1825-1837. doi: 10.1113/JP281061. Epub 2022 Mar 30. PMID: 35307840; PMCID: PMC9012702. Dewidar B, Meyer C, Dooley S, Meindl-Beinker AN. TGF-β in Hepatic Stellate Cell Activation and Liver Fibrogenesis-Updated 2019. Cells. 2019 Nov 11;8(11):1419. doi: 10.3390/cells8111419. PMID: 31718044; PMCID: PMC6912224. Rho H, Terry AR, Chronis C, Hay N. Hexokinase 2-mediated gene expression via histone lactylation is required for hepatic stellate cell activation and liver fibrosis. Cell Metab. 2023 Aug 8;35(8):1406-1423.e8. doi: 10.1016/j.cmet.2023.06.013. Epub 2023 Jul 17. PMID: 37463576; PMCID: PMC11748916.
KE 1501: Increased, extracellular matrix deposition | HIGH | Extracellular matrix (ECM) deposition is a critical hallmark of liver fibrosis. It represents the accumulation of fibrotic scar tissue due to excessive synthesis and reduced degradation of ECM components (e.g., collagen types I and III) (Caligiuri A et al, 2021). This deposition disrupts liver architecture and impairs function. ECM deposition is considered a highly essential event for liver fibrosis progression because it marks the transition from reversible inflammation to irreversible fibrosis, it correlates with disease severity and progression to cirrhosis (Caligiuri A et al, 2021). Experimental evidence often supports the essentiality, such as fibrosis models showing reduced ECM deposition when specific pathways (e.g., TGF-β or integrin signaling) are inhibited (Fan W et al, 2019). ECM deposition is a measurable KE using histological, biochemical, and imaging methods (e.g., Masson’s trichrome staining, hydroxyproline content, or MRI elastography, Red sirius). Caligiuri A, Gentilini A, Pastore M, Gitto S, Marra F. Cellular and Molecular Mechanisms Underlying Liver Fibrosis Regression. Cells. 2021 Oct 15;10(10):2759. doi: 10.3390/cells10102759. PMID: 34685739; PMCID: PMC8534788. Fan W, Liu T, Chen W, Hammad S, Longerich T, Hausser I, Fu Y, Li N, He Y, Liu C, Zhang Y, Lian Q, Zhao X, Yan C, Li L, Yi C, Ling Z, Ma L, Zhao X, Xu H, Wang P, Cong M, You H, Liu Z, Wang Y, Chen J, Li D, Hui L, Dooley S, Hou J, Jia J, Sun B. ECM1 Prevents Activation of Transforming Growth Factor β, Hepatic Stellate Cells, and Fibrogenesis in Mice. Gastroenterology. 2019 Nov;157(5):1352-1367.e13. doi: 10.1053/j.gastro.2019.07.036. Epub 2019 Jul 27. PMID: 31362006.

Known modulating factors:
Modulating Factor (MF) | Influence or Outcome | KER(s) involved
| |

Quantitative considerations:
Overall assessment:
The quantitative relationship between [Cell injury/death] and [Activation, Stellate cells (SC)] is supported by in vitro concentration–response data from the open literature in which both variables are paired by studies and exposure conditions (chemical, time, and concentration).
The relationship can be described using a Bayesian function, indicating that changes in [Cell injury/death] produce measurable and predictable alterations in [Activation, Stellate cells]. The model uses continuous variables and predicts the probability of an increase in expression of markers of Hepatic SC activation (aSMA or COL1A1) being in a given interval (e.g., above or below a certain threshold). Data from in vitro activated HSC indicates that in the vast majority of studies examined, COL1A1 gene expression shows a fold-change greater than 1.5 upon activation. Analysis of TG-Gates data, which integrates in vivo transcriptomics with in vivo histopathological examinations, showed significant associations between COL1A1 fold-changes and fibrosis odds ratios, with a 1.3-fold change identified as an optimal threshold.
Empirical support and variability:
- Quantitative data were derived from 19 independent studies, showing consistent dose–response behavior across multicellular liver in vitro models.
- The variability suggests a moderate confidence in the quantitative relationship.
- The temporal concordance between KEs has not been confirmed, since upstream and downstream responses are often measured simultaneously
Uncertainty and confidence:
- Confidence level: [Moderate]
- Main sources of uncertainty: limited data, in vitro model, protocols are not standardized among studies; no strict quality assessment applied due to the limited amount of data.
- The current quantitative model is suitable for predictive applications but would require refinement and quantitative links to the adverse outcome for regulatory use.
References:
Durnik, R et al., Towards Bayesian-based quantitative adverse outcome pathways using in vitro data from open literature and continuous variables: a case example for liver fibrosis. Submitted. Preprint available : bioRxiv 2026.04.15.718674; doi: https://doi.org/10.64898/2026.04.15.718674
https://github.com/Turmee/qAOP_bayesian_networks